Pathway: AMP biosynthesis via salvage pathway
Organism: Shewanella baltica (strain OS185)

Class: Purine metabolism

Sub-pathway: AMP from ADP
Step 1 of 1: Adenylate kinase, gene adk (Shew185_2584), UniProt A6WPI0, EC 2.7.4.3
  AMP + ATP = 2 ADP [RHEA:12973]
  Location: Cytoplasm
  Function: Catalyzes the reversible transfer of the terminal phosphate group between ATP and AMP. Plays an important role in cellular energy homeostasis and in adenine nucleotide metabolism.
  Evidence for the pathway: by sequence model

Sub-pathway: AMP from adenine
Step 1 of 1: Adenine phosphoribosyltransferase, gene apt (Shew185_2616), UniProt A6WPL2, EC 2.4.2.7
  AMP + diphosphate = 5-phospho-alpha-D-ribose 1-diphosphate + adenine [RHEA:16609]
  Location: Cytoplasm
  Function: Catalyzes a salvage reaction resulting in the formation of AMP, that is energically less costly than de novo synthesis.
  Evidence for the pathway: by sequence model
